Nucleotides in Streptomyces coelicolor A3(2)
Subsystem of Sco-GEM, a genome-scale metabolic model of Streptomyces coelicolor A3(2). It holds 6 reactions and 4 genes.
The model file names no subsystems; reactions are grouped by the subsystem or pathway that their identifiers have in BiGG, VMH, KEGG or MetaCyc, so a group may be only a fragment of its pathway.

1. guanylate kinase (GMP:ATP, irreversible), EC 2.7.4.8
   ATP + GMP → ADP + GDP  (cytoplasm)
   Genes: gmk [SCO1479]

2. 5'-nucleotidase (UMP), EC 3.1.3.5
   H2O + UMP ⇌ Phosphate + Uridine  (extracellular)
   Genes: SCD84.19 [SCO4152]

3. 5'-nucleotidase (CMP), EC 3.1.3.5
   CMP + H2O → Cytidine + Phosphate  (extracellular)
   Genes: SCD84.19 [SCO4152]

4. 5'-nucleotidase (AMP), EC 3.1.3.5
   AMP + H2O → Adenosine + Phosphate  (extracellular)
   Genes: SCD84.19 [SCO4152]

5. 5'-nucleotidase (GMP), EC 3.1.3.5
   GMP + H2O ⇌ Guanosine + Phosphate  (extracellular)
   Genes: SCD84.19 [SCO4152]

6. ATP:sulfate adenylyltransferase, EC 2.7.7.4
   Adenosine 5'-phosphosulfate + Diphosphate → ATP + H+ + Sulfate  (cytoplasm)
   Genes: SCO6097 and SCO6098